Pathway figure: The hypothetical pathway of the excitotoxic effects of EW
Paper: The Role of Presenilin-1 in the Excitotoxicity of Ethanol Withdrawal. Marianna E. Jung, et al. J Pharmacol Exp Ther. 2016 Sep;358(3):516-526. PMC4998674, F8
Text mining of the figure suggests these Homo sapiens genes: HES1, PSEN1

Caption: The hypothetical pathway of the excitotoxic effects of EW. In this study, EW as well as glutamate treatment to ethanol-free cells increased p38α, PS1, NICD, and HES1 expression. MK-801 (a glutamate antagonist) treatment inhibited EW-induced increase in p38α and PS1, suggesting that glutamate mediates the p38α and PS1 expression. SB203580 (a p38α inhibitor) treatment inhibited EW/glutamate-induced PS1 expression, suggesting that p38α mediates the PS1 expression. EW provoked an increase in NICD and HES1 expression. This effect of EW was reproduced by glutamate treatment to ethanol-free cells, a phenomenon that was attenuated by SB203580 or DAPT (γ-secretase inhibitor). DAPT treatment ameliorated EW/glutamate-induced reduced cell viability, suggesting that the γ-secretase function of PS1 mediates the cell death. These data suggest that the sequential or concerted activities of p38α, PS1, NICD, and HES1 may mediate excitotoxic stress involving glutamate in response to EW.
